Members of one enzyme class:

- catechol 1,2-dioxygenase. catechol + O2 = cis,cis-muconate + 2 H(+)
- catechol 2,3-dioxygenase. catechol + O2 = (2Z,4E)-2-hydroxy-6-oxohexa-2,4-dienoate + H(+)
- protocatechuate 3,4-dioxygenase. 3,4-dihydroxybenzoate + O2 = 3-carboxy-cis,cis-muconate + 2 H(+)
- gentisate 1,2-dioxygenase. 2,5-dihydroxybenzoate + O2 = 3-maleylpyruvate + H(+)
- homogentisate 1,2-dioxygenase. homogentisate + O2 = 4-maleylacetoacetate + H(+)
- 3-hydroxyanthranilate 3,4-dioxygenase. 3-hydroxyanthranilate + O2 = (2Z,4Z)-2-amino-3-carboxymuconate 6-semialdehyde
- Deleted entry
- protocatechuate 4,5-dioxygenase. 3,4-dihydroxybenzoate + O2 = 4-carboxy-2-hydroxy-cis,cis-muconate 6-semialdehyde + H(+)
- 2,5-dihydroxypyridine 5,6-dioxygenase. 2,5-dihydroxypyridine + O2 = N-formylmaleamate + H(+)
- 7,8-dihydroxykynurenate 8,8a-dioxygenase. 7,8-dihydroxykynurenate + O2 = 5-(3-carboxy-3-oxoprop-1-en-1-yl)-4,6-dihydroxypyridine-2-carboxylate + H(+)
- tryptophan 2,3-dioxygenase. L-tryptophan + O2 = N-formyl-L-kynurenine
- linoleate 13S-lipoxygenase. (1) (9Z,12Z)-octadecadienoate + O2 = (13S)-hydroperoxy-(9Z,11E)-octadecadienoate. (2) (9Z,12Z,15Z)-octadecatrienoate + O2 = (13S)-hydroperoxy-(9Z,11E,15Z)-octadecatrienoate
- Deleted entry
- 2,3-dihydroxybenzoate 3,4-dioxygenase. 2,3-dihydroxybenzoate + O2 = 2-hydroxy-3-(3-oxoprop-1-enyl)but-2-enedioate + H(+)
- 3,4-dihydroxyphenylacetate 2,3-dioxygenase. 3,4-dihydroxyphenylacetate + O2 = 2-hydroxy-5-carboxymethylmuconate semialdehyde + H(+)
- 3-carboxyethylcatechol 2,3-dioxygenase. (1) 3-(2,3-dihydroxyphenyl)propanoate + O2 = (2Z,4E)-2-hydroxy-6-oxonona-2,4-dienedioate + H(+). (2) (2E)-3-(2,3-dihydroxyphenyl)prop-2-enoate + O2 = (2Z,4E,7E)-2-hydroxy-6-oxonona-2,4,7-trienedioate + H(+)
- indole 2,3-dioxygenase. indole + O2 = 2-formamidobenzaldehyde
- persulfide dioxygenase. S-sulfanylglutathione + O2 + H2O = sulfite + glutathione + 2 H(+)
- cysteamine dioxygenase. cysteamine + O2 = hypotaurine + H(+)
- cysteine dioxygenase. L-cysteine + O2 = 3-sulfino-L-alanine + H(+)
- Transferred entry: 1.13.11.63 (beta-carotene 15,15'-dioxygenase)
- caffeate 3,4-dioxygenase. (E)-caffeate + O2 = 3-(2-carboxyethenyl)-cis,cis-muconate + 2 H(+)
- 2,3-dihydroxyindole 2,3-dioxygenase. 2,3-dihydroxyindole + O2 = anthranilate + CO2 + H(+)
- quercetin 2,3-dioxygenase. quercetin + O2 = 2-(3,4-dihydroxybenzoyloxy)-4,6-dihydroxybenzoate + CO
- 3,4-dihydroxy-9,10-secoandrosta-1,3,5(10)-triene-9,17-dione 4,5-dioxygenase. 3,4-dihydroxy-9,10-secoandrosta-1,3,5(10)-triene-9,17-dione + O2 = (1E,2Z)-3-hydroxy-5,9,17-trioxo-4,5:9,10-disecoandrosta-1(10),2-dien-4-oate + H(+)
- peptide-tryptophan 2,3-dioxygenase. [protein]-L-tryptophan + O2 = [protein]-N-formyl-L-kynurenine
- 4-hydroxyphenylpyruvate dioxygenase. 3-(4-hydroxyphenyl)pyruvate + O2 = homogentisate + CO2
- 2,3-dihydroxybenzoate 2,3-dioxygenase. 2,3-dihydroxybenzoate + O2 = 2-carboxy-cis,cis-muconate + 2 H(+)
- stizolobate synthase. L-dopa + O2 = 4-(L-alanin-3-yl)-2-hydroxy-cis,cis-muconate 6-semialdehyde + H(+)
- stizolobinate synthase. L-dopa + O2 = 5-(L-alanin-3-yl)-2-hydroxy-cis,cis-muconate 6-semialdehyde + H(+)
- arachidonate 12-lipoxygenase. (5Z,8Z,11Z,14Z)-eicosatetraenoate + O2 = (12S)-hydroperoxy-(5Z,8Z,10E,14Z)-eicosatetraenoate
- Transferred entry: 1.13.12.16 (nitronate monooxygenase)
- arachidonate 15-lipoxygenase. (5Z,8Z,11Z,14Z)-eicosatetraenoate + O2 = (15S)-hydroperoxy-(5Z,8Z,11Z,13E)-eicosatetraenoate
- arachidonate 5-lipoxygenase. (5Z,8Z,11Z,14Z)-eicosatetraenoate + O2 = leukotriene A4 + H2O
- pyrogallol 1,2-oxygenase. 1,2,3-trihydroxybenzene + O2 = (2Z,4E)-2-hydroxyhexa-2,4-dienedioate + 2 H(+)
- chloridazon-catechol dioxygenase. 5-amino-4-chloro-2-(2,3-dihydroxyphenyl)pyridazin-3(2H)-one + O2 = 5-amino-4-chloro-2-(2-hydroxymuconoyl)pyridazin-3(2H)-one + 2 H(+)
- hydroxyquinol 1,2-dioxygenase. benzene-1,2,4-triol + O2 = maleylacetate + 2 H(+)
- 1-hydroxy-2-naphthoate 1,2-dioxygenase. 1-hydroxy-2-naphthoate + O2 = (3Z)-4-(2-carboxyphenyl)-2-oxobut-3-enoate + H(+)
- biphenyl-2,3-diol 1,2-dioxygenase. biphenyl-2,3-diol + O2 = 2-hydroxy-6-oxo-6-phenylhexa-2,4-dienoate + H(+)
- arachidonate 8-lipoxygenase. (5Z,8Z,11Z,14Z)-eicosatetraenoate + O2 = (8R)-hydroperoxy-(5Z,9E,11Z,14Z)-eicosatetraenoate
- 2,4'-dihydroxyacetophenone dioxygenase. 2,4'-dihydroxyacetophenone + O2 = 4-hydroxybenzoate + formate + 2 H(+)
- Deleted entry
- lignostilbene alphabeta-dioxygenase. 1,2-bis(4-hydroxy-3-methoxyphenyl)ethylene + O2 = 2 vanillin
- Transferred entry: 1.13.11.60 (linoleate 8R-lipoxygenase) and 5.4.4.6 (9,12-octadecadienoate 8-hydroperoxide 8S-isomerase)
- linoleate 11-lipoxygenase. (9Z,12Z)-octadecadienoate + O2 = (11S)-hydroperoxy-(9Z,12Z)-octadecadienoate
- 4-hydroxymandelate synthase. 3-(4-hydroxyphenyl)pyruvate + O2 = (S)-4-hydroxymandelate + CO2
- 3-hydroxy-4-oxoquinoline 2,4-dioxygenase. 3-hydroxy-1H-quinolin-4-one + O2 = N-formylanthranilate + CO + H(+)
- 3-hydroxy-2-methylquinolin-4-one 2,4-dioxygenase. 3-hydroxy-2-methyl-1H-quinolin-4-one + O2 = N-acetylanthranilate + CO + H(+)
- chlorite O2-lyase. chloride + O2 = chlorite
- acetylacetone-cleaving enzyme. acetylacetone + O2 = methylglyoxal + acetate + H(+)
- 9-cis-epoxycarotenoid dioxygenase. (1) a 9-cis-epoxycarotenoid + O2 = a 12'-apo-carotenal + 2-cis,4-trans-xanthoxin. (2) 9-cis-violaxanthin + O2 = (3S,5R,6S)-5,6-epoxy-3-hydroxy-5,6-dihydro-12'-apo-beta-caroten-12'-al + 2-cis,4-trans-xanthoxin. (3) 9'-cis-neoxanthin + O2 = (3S,5R,6R)-3,5-dihydroxy-6,7-didehydro-5,6-dihydro-12'-apo-beta-caroten-12'-al + 2-cis,4-trans-xanthoxin
- indoleamine 2,3-dioxygenase. (1) D-tryptophan + O2 = N-formyl-D-kynurenine. (2) L-tryptophan + O2 = N-formyl-L-kynurenine
- acireductone dioxygenase (Ni(2+)-requiring). 1,2-dihydroxy-5-(methylsulfanyl)pent-1-en-3-one + O2 = 3-(methylsulfanyl)propanoate + CO + formate + 2 H(+)
- acireductone dioxygenase (Fe(2+)-requiring). 1,2-dihydroxy-5-(methylsulfanyl)pent-1-en-3-one + O2 = 4-methylsulfanyl-2-oxobutanoate + formate + 2 H(+)
- sulfur oxygenase/reductase. 4 sulfur + O2 + 4 H2O = 2 hydrogen sulfide + 2 sulfite + 6 H(+)
- 1,2-dihydroxynaphthalene dioxygenase. naphthalene-1,2-diol + O2 = 2-hydroxychromene-2-carboxylate + H(+)
- gallate dioxygenase. 3,4,5-trihydroxybenzoate + O2 = (1E)-4-oxobut-1-ene-1,2,4-tricarboxylate + 2 H(+)
- linoleate 9S-lipoxygenase. (9Z,12Z)-octadecadienoate + O2 = (9S)-hydroperoxy-(10E,12Z)-octadecadienoate
- torulene dioxygenase. torulene + O2 = 4'-apo-beta-carotenal + 3-methyl-2-butenal
- linoleate 8R-lipoxygenase. (9Z,12Z)-octadecadienoate + O2 = (8R,9Z,12Z)-8-hydroperoxyoctadeca-9,12-dienoate
- linolenate 9R-lipoxygenase. (9Z,12Z,15Z)-octadecatrienoate + O2 = (9R,10E,12Z,15Z)-9-hydroperoxyoctadeca-10,12,15-trienoate
- linoleate 10R-lipoxygenase. (9Z,12Z)-octadecadienoate + O2 = (8E,10R,12Z)-10-hydroperoxyoctadeca-8,12-dienoate
- beta-carotene 15,15'-dioxygenase. all-trans-beta-carotene + O2 = 2 all-trans-retinal
- 5-nitrosalicylate dioxygenase. 5-nitrosalicylate + O2 = 2-oxo-3-(5-oxofuran-2-ylidene)propanoate + nitrite + H(+)
- carotenoid isomerooxygenase. all-trans-zeaxanthin + O2 = (3R)-11-cis-3-hydroxyretinal + (3R)-all-trans-3-hydroxyretinal
- hydroquinone 1,2-dioxygenase. hydroquinone + O2 = (2E,4Z)-4-hydroxy-6-oxohexa-2,4-dienoate + H(+)
- 8'-apo-beta-carotenoid 14',13'-cleaving dioxygenase. 8'-apo-beta-carotenol + O2 = 14'-apo-beta-carotenal + (3E,5E)-7-hydroxy-6-methylhepta-3,5-dienal
- 9-cis-beta-carotene 9',10'-cleaving dioxygenase. 9-cis-beta-carotene + O2 = 9-cis-10'-apo-beta-carotenal + beta-ionone
- carlactone synthase. 9-cis-10'-apo-beta-carotenal + 2 O2 = (2E,4E,6E)-7-hydroxy-4-methylhepta-2,4,6-trienal + (11R)-carlactone
- all-trans-10'-apo-beta-carotenal 13,14-cleaving dioxygenase. all-trans-10'-apo-beta-carotenal + O2 = (2E,4E,6E)-4-methylocta-2,4,6-trienedial + 13-apo-beta-carotenone
- carotenoid-9',10'-cleaving dioxygenase. all-trans-beta-carotene + O2 = beta-ionone + all-trans-10'-apo-beta-carotenal
- 2-hydroxyethylphosphonate dioxygenase. 2-hydroxyethylphosphonate + O2 = hydroxymethylphosphonate + formate + H(+)
- methylphosphonate synthase. 2-hydroxyethylphosphonate + O2 = methylphosphonate + hydrogencarbonate + H(+)
- 2-aminophenol 1,6-dioxygenase. 2-aminophenol + O2 = 2-aminomuconate 6-semialdehyde
- all-trans-8'-apo-beta-carotenal 15,15'-oxygenase. all-trans-8'-apo-beta-carotenal + O2 = (2E,4E,6E)-2,6-dimethylocta-2,4,6-trienedial + all-trans-retinal
- 2-amino-5-chlorophenol 1,6-dioxygenase. 2-amino-5-chlorophenol + O2 = 2-amino-5-chloromuconate 6-semialdehyde
- oleate 10S-lipoxygenase. (1) (9Z)-octadecenoate + O2 = (8E,10S)-10-hydroperoxy-octadeca-8-enoate. (2) (9Z,12Z)-octadecadienoate + O2 = (8E,10S,12Z)-10-hydroperoxyoctadeca-8,12-dienoate. (3) (9Z,12Z,15Z)-octadecatrienoate + O2 = (8E,10S,12Z,15Z)-10-hydroperoxyoctadeca-8,12,15-trienoate
- 2-amino-1-hydroxyethylphosphonate dioxygenase (glycine-forming). (1R)-(2-amino-1-hydroxyethyl)phosphonate + O2 = glycine + phosphate + 2 H(+)
- aerobic 5,6-dimethylbenzimidazole synthase. FMNH2 + O2 = dialurate + 5,6-dimethylbenzimidazole + D-erythrose 4-phosphate + H(+)
- (3,5-dihydroxyphenyl)acetyl-CoA 1,2-dioxygenase. (3,5-dihydroxyphenyl)acetyl-CoA + O2 = 2-(3,5-dihydroxyphenyl)-2-oxoacetate + CoA + H(+)
- 7,8-dihydroneopterin oxygenase. 7,8-dihydroneopterin + O2 = 7,8-dihydroxanthopterin + glycolaldehyde + formate + H(+)
- 8'-apo-carotenoid 13,14-cleaving dioxygenase. all-trans-8'-apo-beta-carotenal + O2 = 2,6-dimethyldeca-2,4,6,8-tetraenedial + 13-apo-beta-carotenone
- 4-hydroxy-3-prenylphenylpyruvate oxygenase. 3-dimethylallyl-4-hydroxyphenylpyruvate + O2 = 3-dimethylallyl-4-hydroxymandelate + CO2
- crocetin dialdehyde synthase. all-trans-zeaxanthin + 2 O2 = crocetin dialdehyde + 2 3beta-hydroxy-beta-cyclocitral
- exo-cleaving rubber dioxygenase. (cis-1,4-isoprene)(n) + O2 = (4Z,8Z)-4,8-dimethyl-12-oxotrideca-4,8-dienal + (cis-1,4-isoprene)(n-3)
- 5-aminosalicylate 1,2-dioxygenase. 5-amino-2-hydroxybenzoate + O2 = (2Z,4E)-4-amino-6-oxohepta-2,4-dienedioate + H(+)
- endo-cleaving rubber dioxygenase. Cleavage of cis-1,4-polyisoprene polymers into a mixture of compounds, including a C20 compound ((4Z,8Z,12Z,16Z,20Z,24Z)-4,8,12,16,20,24-hexamethyl-28-oxononacosa-4,8,12,16,20,24-hexaenal), a C25 compound ((4Z,8Z,12Z,16Z,20Z)-4,8,12,16,20-pentamethyl-24-oxopentacosa-4,8,12,16,20-pentaenal), a C30 compound ((4Z,8Z,12Z,16Z)-4,8,12,16-tetramethyl-20-oxohenicosa-4,8,12,16-tetraenal), and higher molecular weight compounds
- isoeugenol monooxygenase. (E)-isoeugenol + O2 = vanillin + acetaldehyde
- (hydroxymethyl)phosphonate dioxygenase. hydroxymethylphosphonate + O2 = formate + phosphate + 2 H(+)
- [1-hydroxy-2-(trimethylamino)ethyl]phosphonate dioxygenase (glycine-betaine-forming). [(1R)-1-hydroxy-2-(trimethylamino)ethyl]phosphonate + O2 = glycine betaine + phosphate + 2 H(+)
- 3-mercaptopropionate dioxygenase. 3-sulfanylpropanoate + O2 = 3-sulfinopropanoate + H(+)
- fatty acid alpha-dioxygenase. a 1,2-saturated fatty acid + O2 = a (2R)-2-hydroperoxy fatty acid
- 2-oxoadipate dioxygenase/decarboxylase. 2-oxoadipate + O2 = (R)-2-hydroxyglutarate + CO2
- 4-vinylguaiacol dioxygenase. (1) 2-methoxy-4-vinylphenol + O2 = vanillin + formaldehyde. (2) 4-vinylphenol + O2 = 4-hydroxybenzaldehyde + formaldehyde
- 2-oxoethane-1-sulfonamide synthase. L-cysteine + 2 O2 = 2-oxoethane-1-sulfonamide + CO2 + H2O
- questin hydroquinone dioxygenase. questin hydroquinone + O2 = demethylsulochrin + 2 H(+)
- Transferred entry: 1.13.11.74 (2-aminophenol 1,6-dioxygenase)
- Transferred entry: 1.13.11.63 (beta-carotene 15,15'-dioxygenase)

These make up enzyme class EC 1.13.11.-: Oxidoreductases > Acting on single donors with incorporation of molecular oxygen (oxygenases). The oxygen incorporated need not be derived from O2 > With incorporation of two atoms of oxygen.
